Possible Homo sapiens genes, matched automatically to the figure's text: SERPINE2, PLAUR, ELF3, MYOCD

Caption: Networks top-ranked by Ingenuity Pathway analysis after knockdown of LSR1 (A-B). Coloured genes are upregulated (yellow) or downregulated (blue) more than 2-fold. "Focus genes" (bold) were defined as genes with a mean log ratio of ≥ |1| compared to mock transfected cells. The horizontal lines separate different cellular compartments.
Paper: Increased cell motility and invasion upon knockdown of lipolysis stimulated lipoprotein receptor (LSR) in SW780 bladder cancer cells. Malene Herbsleb, et al. BMC Med Genomics. 2008;1:31-31. PMC2492871, F5
Pathway figure: Networks top-ranked by Ingenuity Pathway analysis after knockdown of LSR1 (A-B)
